microRNA: mmu-miR-3104-5p
Species: Mus musculus
Database: miRTarBase
Content: experimentally tested microRNA to target interactions; genes are those of the organism named

Weak evidence from HITS-CLIP, PMID 21258322 (3):
- Fam219b (family with sequence similarity 219, member B)
- Ifnar1 (interferon (alpha and beta) receptor 1)
- Matcap1 (microtubule associated tyrosine carboxypeptidase 1)

Weak evidence from HITS-CLIP, PMID 25083871 (1):
- Sbno1 (strawberry notch 1)
